MNXR144573: NADH-ubiquinone oxidoreductase chain 3, putative

Reaction: ubiquinol-6 (MNXM5319) = ubiquinone-2 (MNXM723089)
Not balanced or not checked.
Compounds:
- ubiquinol-6 (MNXM5319; chebi:52970), C39H60O4, charge 0, SMILES COC1=C(O)C(C)=C(C/C=C(\C)CC/C=C(\C)CC/C=C(\C)CC/C=C(\C)CC/C=C(\C)CCC=C(C)C)C(O)=C1OC
- ubiquinone-2 (MNXM723089; chebi:46372), C19H26O4, charge 0, SMILES COC1=C(OC)C(=O)C(C/C=C(\C)CCC=C(C)C)=C(C)C1=O
EC numbers: 1.6.5.3 (Transferred entry: 7.1.1.2); 1.6.99.3 (Deleted entry)

The same reaction in each source database:
- ModelSEED rxn06111 (NADH-ubiquinone oxidoreductase chain 3, putative; NADH:ubiquinone oxidoreductase; R_R02166_c): Ubiquinol-6 = 2 H+ + Q
